Organism: Burkholderia ambifaria (strain MC40-6)

Member: Anhydro-N-acetylmuramic acid kinase, gene anmK (BamMC406_0602), UniProt B1YTD4, EC 2.7.1.170
  1,6-anhydro-N-acetyl-beta-muramate + ATP + H2O = N-acetyl-D-muramate 6-phosphate + ADP + H(+) [RHEA:24952]
  Function: Catalyzes the specific phosphorylation of 1,6-anhydro-N-acetylmuramic acid (anhMurNAc) with the simultaneous cleavage of the 1,6-anhydro ring, generating MurNAc-6-P. Is required for the utilization of anhMurNAc either imported from the medium or derived from its own cell wall murein, and thus plays a role in cell wall recycling.
  Evidence for the pathway: by sequence model

Pathway: peptidoglycan recycling (cell wall biogenesis) in Burkholderia ambifaria (strain MC40-6).
